Hesperidin
Felis catus, Comparative Toxicogenomics Database, MeSH D006569

Interactions in context:
- [Hesperidin co-treated with naringin] results in decreased expression of HP protein (PMID 22005428)
- [Hesperidin co-treated with naringin] results in decreased expression of IFNG mRNA (PMID 22005428)
- [Hesperidin co-treated with naringin] results in decreased expression of ORM1 protein (PMID 22005428)
